ST6GALNAC2, ST6 (alpha-N-acetyl-neuraminyl-2,3-beta-galactosyl-1,3)-N-acetylgalactosaminide alpha-2,6-sialyltransferase 2 (Macaca mulatta)

Lipid-related gene in the LIPID MAPS Proteome Database (LMP014917). Gene ID 707237. UniProt F6XGJ9.

Alternate names: ST6 (alpha-N-acetyl-neuraminyl-2,3-beta-galactosyl-1,3)-N-acetylgalactosaminide alpha-2,6-sialyltransferase 2;
Map Location: chromosome:16
GO function: sialyltransferase activity (IEA)
GO process: protein glycosylation (IEA)
GO component: integral component of Golgi membrane (IEA)
Domains: Glycosyl transferase, family 29; Sialyltransferase